Regulon: LacR regulon
Species: Bifidobacterium adolescentis ATCC 15703
Database: RegPrecise 3
Biological process: Lactose utilization
Effector: Lactose
Regulator family: LacI
Regulator locus tag: BAD_1189, BAD_1606
Regulog: LacR - Bifidobacteriaceae
Regulator type: Transcription factor
Size: 5 genes in 5 operons
Method: comparative genomics reconstruction; positions are relative to the first gene's start codon

Regulated operons:
Operon lacZ
  Sites: AAACCATTAGCAAAATATA at -241 (score 4.5); TATTATCTGGTAAAGGAAG at -71 (score 3.7)
  lacZ (BAD_1605): Beta-galactosidase (EC 3.2.1.23)
Operon lacZ
  Site: AATTCATTACTAAACGGTC at -83 (score 4.4)
  lacZ (BAD_1582): Beta-galactosidase (EC 3.2.1.23)
Operon lacS
  Site: TAAATTTTACTAAACAGGG at -102 (score 4.4)
  lacS (BAD_1188): Lactose and galactose permease, GPH translocator family
Operon lacS
  Site: TATATTTTGCTAATGGTTT at -103 (score 4.5)
  lacS (BAD_1604): Lactose and galactose permease, GPH translocator family
Operon lacR
  Sites: ATGGATTTAGTAATGCTTT at -61 (score 3.9); ATGCTTTTACTAAAATCTG at -49 (score 4.4)
  lacR (BAD_1189): Transcriptional regulator of lactose utilization, LacI family
